Left side:
- 5-dehydro-D-gluconate: CHEBI:58143; formula C6H9O7, charge -1; SMILES O=C(CO)[C@@H](O)[C@H](O)[C@@H](O)C(=O)[O-]
- NADP(+) [NADP(3−)]: CHEBI:58349; formula C21H25N7O17P3, charge -3; SMILES NC(=O)c1ccc[n+]([C@@H]2O[C@H](COP(=O)([O-])OP(=O)([O-])OC[C@H]3O[C@@H](n4cnc5c(N)ncnc54)[C@H](OP(=O)([O-])[O-])[C@@H]3O)[C@@H](O)[C@H]2O)c1
Right side:
- 2,5-didehydro-D-gluconate: CHEBI:11449; formula C6H7O7, charge -1; SMILES O=C([O-])C(=O)[C@@H](O)[C@H](O)C(=O)CO
- NADPH [NADPH(4−)]: CHEBI:57783; formula C21H26N7O17P3, charge -4; SMILES NC(=O)C1=CN([C@@H]2O[C@H](COP(=O)([O-])OP(=O)([O-])OC[C@H]3O[C@@H](n4cnc5c(N)ncnc54)[C@H](OP(=O)([O-])[O-])[C@@H]3O)[C@@H](O)[C@H]2O)C=CC1
- H(+) [hydron]: CHEBI:15378; formula H, charge 1; SMILES [H+]
Reaction SMILES (left to right): O=C(CO)[C@@H](O)[C@H](O)[C@@H](O)C(=O)[O-].NC(=O)C1=CC=C[N+]([C@@H]2O[C@H](COP(=O)([O-])OP(=O)([O-])OC[C@H]3O[C@@H](N4C=NC5=C4N=CN=C5N)[C@H](OP(=O)([O-])[O-])[C@@H]3O)[C@@H](O)[C@H]2O)=C1>>O=C([O-])C(=O)[C@@H](O)[C@H](O)C(=O)CO.NC(=O)C1=CN([C@@H]2O[C@H](COP(=O)([O-])OP(=O)([O-])OC[C@H]3O[C@@H](N4C=NC5=C4N=CN=C5N)[C@H](OP(=O)([O-])[O-])[C@@H]3O)[C@@H](O)[C@H]2O)C=CC1.[H+]
Status: approved, chemically balanced.

Literature: PMID:9811658

These participants make up RHEA:27634: 5-dehydro-D-gluconate + NADP(+) = 2,5-didehydro-D-gluconate + NADPH + H(+)
Cross-references: EcoCyc YIAE1-RXN; MetaCyc YIAE1-RXN; KEGG R08879
